Toxin YhaV (yhaV, b3130, UniProt P64594)

Organism: Escherichia coli K-12 MG1655
EC: 3.1.-.-
General function: transcription, DNA-templated
Specific function: Toxic component of a toxin-antitoxin (TA) module. Has RNase activity in vitro. Overexpression leads to growth arrest after 30 minutes; these effects are overcome by concomitant expression of antitoxin SohA (PrlF). Massive overexpression is toxic. Unlike most other characterized TA systems degrades rRNA, and co-folding of the proteins is necessary in vitro for inhibition of the RNase activity. It is not known if it has any sequence-specificity. Acts as a transcription factor. The YhaV/PrlF complex binds the prlF-yhaV operon, probably negatively regulating its expression.

Gene Ontology
Function: endoribonuclease activity; negative regulation of cell growth; negative regulation of transcription, DNA-templated; RNA phosphodiester bond hydrolysis, endonucleolytic; transcription, DNA-templated